(9Z)-18-hydroxyoctadec-9-enoate 18-O-beta-D-glucoside + UDP-alpha-D-glucose = (9Z)-18-hydroxyoctadec-9-enoate 18-O-sophoroside + UDP + H(+)
Rhea reaction RHEA:61008

Participants:
- (9Z)-18-hydroxyoctadec-9-enoate 18-O-beta-D-glucoside [(9Z)-18-hydroxyoctadec-9-enoate 18-O-β-D-glucoside]: CHEBI:144061; formula C24H43O8, charge -1; SMILES O=C([O-])CCCCCCC/C=C\CCCCCCCCO[C@@H]1O[C@H](CO)[C@@H](O)[C@H](O)[C@H]1O
- UDP-alpha-D-glucose [UDP-α-D-glucose(2−)]: CHEBI:58885; formula C15H22N2O17P2, charge -2; SMILES O=c1ccn([C@@H]2O[C@H](COP(=O)([O-])OP(=O)([O-])O[C@H]3O[C@H](CO)[C@@H](O)[C@H](O)[C@H]3O)[C@@H](O)[C@H]2O)c(=O)[nH]1
- (9Z)-18-hydroxyoctadec-9-enoate 18-O-sophoroside: CHEBI:144077; formula C30H53O13, charge -1; SMILES O=C([O-])CCCCCCC/C=C\CCCCCCCCO[C@@H]1O[C@H](CO)[C@@H](O)[C@H](O)[C@H]1O[C@@H]1O[C@H](CO)[C@@H](O)[C@H](O)[C@H]1O
- UDP [UDP(3−)]: CHEBI:58223; formula C9H11N2O12P2, charge -3; SMILES O=c1ccn([C@@H]2O[C@H](COP(=O)([O-])OP(=O)([O-])[O-])[C@@H](O)[C@H]2O)c(=O)[nH]1
- H(+) [hydron]: CHEBI:15378; formula H, charge 1; SMILES [H+]
Reaction SMILES (left to right): O=C([O-])CCCCCCC/C=C\CCCCCCCCO[C@@H]1O[C@H](CO)[C@@H](O)[C@H](O)[C@H]1O.O=C1C=CN([C@@H]2O[C@H](COP(=O)([O-])OP(=O)([O-])O[C@H]3O[C@H](CO)[C@@H](O)[C@H](O)[C@H]3O)[C@@H](O)[C@H]2O)C(=O)N1>>O=C([O-])CCCCCCC/C=C\CCCCCCCCO[C@@H]1O[C@H](CO)[C@@H](O)[C@H](O)[C@H]1O[C@@H]1O[C@H](CO)[C@@H](O)[C@H](O)[C@H]1O.O=C1C=CN([C@@H]2O[C@H](COP(=O)([O-])OP(=O)([O-])[O-])[C@@H](O)[C@H]2O)C(=O)N1.[H+]
Status: preliminary, chemically balanced.
Comment: Inferred from experimental evidence in similar reaction RHEA:60964

Enzymes curated in Swiss-Prot (1 proteins, 1 organisms):
- Starmerella bombicola (Yeast) (Candida bombicola): ugtB1, UDP-glucosyltransferase B1 (E9L011; curator inference; PMID:21456054, PMID:26298016)

Literature: PMID:26298016, PMID:21456054
